# CIAO1
Organism: Homo sapiens

Complexes listed under this subunit:
HT_DM_Cluster182: CIAO1, CIAO2A, CIAO2B [Compleat; PMID 22036573]
CIA targeting (MIP18, CIAO1, MMS19) complex: CIAO1, MMS19, CIAO2B [CORUM, hu.MAP2; PMID 23891004, 28178521]
MMS19 complex: CIAO1, MMS19, CIAO3, CIAO2B [CORUM, ComplexPortal; PMID 34829609, 23585563, 14755292, 22678361]
CIAO1-CIAO2A-CIAO3 cytosolic iron-sulfur protein assembly complex: CIAO1, CIAO2A, CIAO3 [ComplexPortal; PMID 32222833, 14755292]